Increased, Thyroid-stimulating hormone (TSH) leads to Increased, Thyroxine (T4) in serum
Key event relationship 2240, AOP-Wiki
Upstream event: Increased, Thyroid-stimulating hormone (TSH)
Downstream event: Increased, Thyroxine (T4) in serum

Taxa (evidence): African clawed frog

Part of:
- Type II iodothyronine deiodinase (DIO2) inhibition leading to altered amphibian metamorphosis (AOP 190)